A human signalling or metabolic network element (an asterisk marks a variant)

[Definition]
(E6+UBE3A) -| (DLG1+SCRIB)

[Steps]
Step 1: (E6+UBE3A) (Alphapapillomavirus protein E6+UBE3A) inhibits (DLG1+SCRIB).

[Perturbants]
  K21807 (E6)  E6; HPV protein E6

[Genes]
  UBE3A; ubiquitin protein ligase E3A (GeneID 7337)
  DLG1; discs large MAGUK scaffold protein 1 (GeneID 1739)
  SCRIB; scribbled planar cell polarity protein (GeneID 23513)

This network is HPV E6 to the Scribble/Dlg/Lgl polarity module.
KEGG network element N00341, Homo sapiens
Type: Pathogen

[Network maps]
  Human papillomavirus (HPV) (nt06166)

[Pathways]
  Human papillomavirus infection (hsa05165)

[Diseases]
  Cervical cancer (H00030)

[References]
  James CD and Roberts S. Viral Interactions with PDZ Domain-Containing Proteins-An Oncogenic Trait? Pathogens 5:8 (2016) doi:10.3390/pathogens5010008
  Ganti K et al. The Human Papillomavirus E6 PDZ Binding Motif: From Life Cycle to Malignancy. Viruses 7:3530-51 (2015) doi:10.3390/v7072785
  Thomas M et al. Human papillomaviruses, cervical cancer and cell polarity. Oncogene 27:7018-30 (2008) doi:10.1038/onc.2008.351
  Subbaiah VK et al. PDZ domains: the building blocks regulating tumorigenesis. Biochem J 439:195-205 (2011) doi:10.1042/BJ20110903
